Mechanistic Insights into Selective Autophagy Subtypes in Alzheimer’s Disease
Mechanistic Insights into Selective Autophagy Subtypes in Alzheimer’s Disease. Xinjie Guan, et al. Int J Mol Sci. 2022 Apr;23(7):3609. PMC8998506, F3

Reticulophagy in the pathogenesis of AD. (A) RTN3 aggregation counteracts the negative regulation of BACE1 activity by RTN3, causing Aβ to increase in the aging brain. (B) Deposition of Aβ inhibits the interaction of the ER and microtubules, inducing reticulophagy. (C) ER stress/AD factors increase misfolded proteins through the IRE1 and PERK pathway. (D) KFERQ binds with impaired ER for CMA degradation. (E) Autophagosomes wrap the impaired ER for degradation.

Automatic matches of the figure's words to Homo sapiens gene names (unchecked): RTN3, BACE1, CCPG1, XBP1, ATL3
Automatic matches of the figure's words to Mus musculus gene names (unchecked): Rtn3, Bace1, Ccpg1, Xbp1, Atl3, Ad
